Candidate Homo sapiens genes, from OCR of the figure and alias matching: TNF, TOLLIP, TIRAP, TLR6, TLR2, FADD, IL6, LBP, CD14, TAB2, MPL, MPI, TRAF6, CD40, CD6, IRAK4, IRF7, CTSK, CPO, TLR9, TRAF3, TLR3

Caption: The KEGG pathway analysis for the Toll like receptor (TLR) signaling pathway differentially expressed genes (DEGs) expressed in response to SAV-3 infection in TO-cells. Red squares show unpregulated genes while green squares represent downregulated genes. Square having both red and green represent a mixed expression of upregulated (red) and downregulated (green) unigenes for the gene represented. Black squares show that the genes represented were not expressed in TO-cells.
Paper: De Novo Transcriptome Analysis Shows That SAV-3 Infection Upregulates Pattern Recognition Receptors of the Endosomal Toll-Like and RIG-I-Like Receptor Signaling Pathways in Macrophage/Dendritic Like TO-Cells. Cheng Xu, et al. Viruses. 2016 Apr;8(4):114. PMC4848607, F1
Pathway figure: KEGG pathway analysis for the Toll like receptor (TLR) signaling pathway differentially expressed genes (DEGs) expressed in response to SAV-3 infection in TO-cells
